EC 4.7.1.1: alpha-D-ribose 1-methylphosphonate 5-phosphate C-P-lyase

Reaction catalysed:
- alpha-D-ribose 1-methylphosphonate 5-phosphate + AH2 + S-adenosyl-L-methionine = alpha-D-ribose 1,2-cyclic phosphate 5-phosphate + methane + 5'-deoxyadenosine + L-methionine + A + H(+)
Comments:
- This radical SAM (AdoMet) enzyme is part of the C-P lyase complex, which is responsible for processing phophonates into usable phosphate.
- The enzyme from the bacterium Escherichia coli can act on additional alpha-D-ribose phosphonate substrates with different substituents attached to the phosphonate phosphorus (e.g. alpha-D-ribose-1-[N-(phosphonomethyl)glycine]-5-phosphate and alpha-D-ribose-1-(2-N-acetamidomethylphosphonate)-5-phosphate).
Class: Lyases (EC 4.-.-.-) > Carbon-phosphorus lyases (EC 4.7.-.-) > Carbon-phosphorus lyases (EC 4.7.1.-)
Rhea reactions: alpha-D-ribose 1-methylphosphonate 5-phosphate + AH2 + S-adenosyl-L-methionine = alpha-D-ribose 1,2-cyclic phosphate 5-phosphate + methane + 5'-deoxyadenosine + L-methionine + A + H(+) (RHEA:34707)
Cofactors recorded on its proteins: [4Fe-4S] cluster (2)

Swiss-Prot proteins (2 in 2 organisms):
- Escherichia coli (strain K12): phnJ (P16688)
- Rhizobium meliloti (strain 1021) (Ensifer meliloti) (Sinorhizobium meliloti): phnJ (Q52987)
